o-Toluate (cpd04453) in ModelSEED biochemistry

formula C8H7O2, charge -1, mass 135.0; SMILES Cc1ccccc1C(=O)[O-]; InChIKey ZWLPBLYKEWSWPD-UHFFFAOYSA-M

Synonyms: 2-Methylbenzoic acid; 2-methylbenzoate; 2-toluate; o-Methylbenzoate; o-Toluic Acid; o-methylbenzoate

KEGG C07215; MetaCyc CPD-10574

Formed in:
- H2O + NADP + o-Tolualdehyde => NADPH + 2 H+ + o-Toluate (rxn03934, EC 1.2.1.28, 1.2.1.7)
Consumed in:
- NADH + O2 + H+ + o-Toluate => NAD + 1,2-Dihydroxy-6-methylcyclohexa-3,5-dienecarboxylate (rxn03728, EC 1.14.12.-)